Pathway: acetyl-CoA biosynthesis
Organism: Pectobacterium atrosepticum (strain SCRI 1043 / ATCC BAA-672) (Erwinia carotovora subsp. atroseptica)

Class: Metabolic intermediate biosynthesis

Sub-pathway: acetyl-CoA from acetate
Step 1 of 2: Acetate kinase, gene ackA (ECA3039), UniProt Q6D2Q6, EC 2.7.2.1
  acetate + ATP = acetyl phosphate + ADP [RHEA:11352]
  Cofactors: Mg(2+), Mn(2+)
  Location: Cytoplasm
  Evidence for the pathway: by sequence model
